Pathway: pyridoxal 5'-phosphate salvage
Organism: Janthinobacterium sp. (strain Marseille) (Minibacterium massiliensis)

Class: Cofactor metabolism

Sub-pathway: pyridoxal 5'-phosphate from pyridoxamine 5'-phosphate
Step 1 of 1: Pyridoxine/pyridoxamine 5'-phosphate oxidase, gene pdxH (mma_2836), UniProt A6T1X9, EC 1.4.3.5
  pyridoxamine 5'-phosphate + O2 + H2O = pyridoxal 5'-phosphate + H2O2 + NH4(+) [RHEA:15817]
  pyridoxine 5'-phosphate + O2 = pyridoxal 5'-phosphate + H2O2 [RHEA:15149]
  Cofactors: FMN
  Evidence for the pathway: by sequence model

Sub-pathway: pyridoxal 5'-phosphate from pyridoxine 5'-phosphate
Step 1 of 1: Pyridoxine/pyridoxamine 5'-phosphate oxidase, gene pdxH (mma_2836), UniProt A6T1X9, EC 1.4.3.5
  pyridoxamine 5'-phosphate + O2 + H2O = pyridoxal 5'-phosphate + H2O2 + NH4(+) [RHEA:15817]
  pyridoxine 5'-phosphate + O2 = pyridoxal 5'-phosphate + H2O2 [RHEA:15149]
  Cofactors: FMN
  Evidence for the pathway: by sequence model
